One subsystem of iSbBS512_1146, a genome-scale metabolic model of Shigella boydii CDC 3083-94: 7 reactions.

Boundary reactions, cytosol, leaves the system: P-Cresol; 5'-deoxyribose; Aminoacetaldehyde; S-Adenosyl-4-methylthio-2-oxobutanoate; (2R,4S)-2-methyl-2,3,3,4-tetrahydroxytetrahydrofuran; Oxamate.

Boundary reactions, periplasm, leaves the system: 2 3 2'3' Tetrakis beta hydroxymyristoyl D glucosaminyl 1 6 beta D glucosamine 1 4' bisphosphate.

Subsystem: Intracellular demand